MNXR205873: reaction in the MetaNetX namespace

Reaction: D-ribulose 1-phosphate (MNXM1368536) + H(+) (MNXM1) + ADP (MNXM40333) = D-xylulose (MNXM1371292) + ATP (MNXM3)
Mass and charge balanced.
Compounds:
- D-ribulose 1-phosphate (MNXM1368536; chebi:71680), C5H9O8P, charge -2, SMILES O=C(COP(=O)([O-])[O-])[C@H](O)[C@H](O)CO
- H(+) (MNXM1; mnx:PROTON), H, charge 1, SMILES [H+]
- ADP (MNXM40333; chebi:456216), C10H12N5O10P2, charge -3, SMILES NC1=NC=NC2=C1N=CN2[C@@H]1O[C@H](COP(=O)([O-])OP(=O)([O-])[O-])[C@@H](O)[C@H]1O
- D-xylulose (MNXM1371292; chebi:17140), C5H10O5, charge 0, SMILES O=C(CO)[C@@H](O)[C@H](O)CO
- ATP (MNXM3; chebi:30616), C10H12N5O13P3, charge -4, SMILES NC1=NC=NC2=C1N=CN2[C@@H]1O[C@H](COP(=O)([O-])OP(=O)([O-])OP(=O)([O-])[O-])[C@@H](O)[C@H]1O

The same reaction in each source database:
- VMH KHK2: ATP + D-xylulose => h + ADP + D-Xylulose 1-phosphate
